Caption: Schematic representation of stress-induced release of eHsp72. Stress (lightning blot) activates at least three pathways that result in the release of Hsp72 into the circulation. First, if trauma to the cell is overwhelming stress will activates the death pathway either by necrosis or apoptosis and Hsp72 is released from the cell. Second, stress can activate the stress response by triggering the trimerization and nuclear translocation of cytoplasmic HSF-1 (brown rods) to the heat shock element (HSE) and subsequent transcription of Hsp72 (stars). The increased intracellular Hsp72 chaperones peptides (Hsp72-peptide complex) and protects the cell from cell death under certain conditions. The Hsp72-peptide complex is expressed on the cell surface and released into the extracellular milieu within exosomes; Hsp72-exosomes (yellow circle). Hsp72-peptide complexes (Hsp72-pc) and Hsp72-exosomes (Hsp72-ex) make their way into the circulation and can be measured by classical sandwich ELISA. Antigen presenting cells bind and internalize Hsp72-pc and Hsp72-ex. Binding to specific receptors mediated a signal transduction cascade that results in the initiation of an immune response characterized by the upregulation of pro-inflammatory cytokines, chemokines, nitric oxide and costimulatory molecules. Internalization of Hsp72-pc and Hsp72-ex allows the peptides to be processed and presented in the context of MHC class I to cytotoxic T lymphocytes (CTL). CTL's become activated and will recognize and destroy cells presenting the specific peptide. Circulating Hsp72-ex induces NK cells migration and the expression of Hsp72-pc on the surface of stressed cells activates NK lytic functions. Thirdly, stress in form of physical of psychological stress will stimulate the release of Hsp72-pc and Hsp72-ex into the circulation by a hitherto unknown mechanism and by a yet to be discovered tissue/organ.
Paper: Stress Proteins and Initiation of Immune Response: Chaperokine activity of Hsp72. Alexzander Asea. Exerc Immunol Rev. ;11:34-45. PMC1762141, F1
Pathway figure: Stress-induced release of eHsp72
